DTNB (dystrobrevin, beta)
Signalling relations curated in SPIKE. Organism: Homo sapiens.

Interacts with: NIT1 (IP) [PMID 16713569]; HMG20A (IP) [PMID 16189514]; UTRN [PMID 10545507]; BEGAIN (Y2H) [PMID 16189514]; TSACC (Y2H) [PMID 17145710]; ABCA1 (Y2H) [PMID 17145710]; PPFIBP2 (IP) [PMID 16189514]; NUP62 (IP) [PMID 16189514]; PRTFDC1 (IP) [PMID 16189514]; CCDC85B (Y2H) [PMID 16189514]; TRAF2 (IP) [PMID 16189514, 16713569]; ACTN2 (IP) [PMID 16713569]; GAPDH (IP) [PMID 16713569]; DMD [PMID 9395493]